Subunit: CARNMT1
Organism: Homo sapiens

Complexes listed under this subunit:
CARNMT1 x2 [PDB; PDB:5yf1, PDB:5yf0, PDB:5yf2]